Organism: Homo sapiens

Ligands in cell-cell communication lists:
1. Ibuprofen: listed by MetaLinksDB; metabolite inhibition; score 726
2. Iodide: listed by MEBOCOST; metabolite transporter
3. Probenecid: listed by MetaLinksDB; metabolite inhibition; score 796

Receptor: SLC5A8
Protein name: Sodium-coupled monocarboxylate transporter 1